Representative working modes of mutant p53 GOF
Mutant p53 in cancer therapy—the barrier or the path. Xiang Zhou, et al. J Mol Cell Biol. 2019 Apr;11(4):293-305. PMC6487791, F2

Representative working modes of mutant p53 GOF. (A) p53-R249S is phosphorylated by CDK4/cyclin D1 and translocated into the nucleus as mediated by PIN1. The nuclear R249S binds to and augments c-Myc activity, leading to enhanced ribosome biogenesis and proliferation. (B) Mutant p53 prompts TGF-β-mediated EMT and metastasis by binding to Smad2/3. The interaction between mutant p53 and Smads leads to elevation of the downstream EMT and metastasis genes. Also, mutant p53, Smads, and TAp63 form a ternary complex that suppresses the anti-metastasis activity of TAp63. (C) Mutant p53 interferes with the assembly of the Mre11–Rad50–NBS1 complex on DNA double-stranded breaks, leading to genome instability. (D) Mutant p53 transcriptionally induces RhoGD1 and RhoGEF-H1 (; ) through mechanisms to be identified, which elicits RhoA–ROCK–GLUT1 cascade, leading to increased aerobic glycolysis. Additionally, mutant p53 binds to the transcription factor SREBP, leading to the activated mevalonate pathway responsible for the regulation of lipid metabolism. (E) Mutant p53 modulates redox and proteasome by interacting with NRF2. Mutant p53 can induce and repress NRF2 target genes to control the glutathione (GSH) level and the redox balance. Moreover, mutant p53 promotes the expression of NRF2 target genes involved in proteasome machinery, leading to increased proteasomal degradation of tumor suppressors. (F) Mutant p53 suppresses apoptosis by directly binding to caspases. Upon external and/or internal stimuli, the initiator caspases, caspase-8, and caspase-9, can proteolytically activate the effector caspases, caspase-3, caspase-6, and caspase-7, thus triggering the caspase-dependent apoptosis. However, mutant p53 can interact with and inhibit caspase-8, caspase-9, and caspase-3 to compromise the caspase-dependent apoptosis. In conclusion, p53 mutants execute their oncogenic GOF by interacting with transcription factors or cofactors to promote (A, B, D, E) or repress (B, E) gene expression, or with proteins irrelevant to transcription (C, F). mtp53 indicates mutant p53.

Text mining of the figure suggests these Homo sapiens genes: CDK4, PIN1, SMAD2, SMAD3, RHOA, SLC7A11, TXN
